L-glutamine:phenylpyruvate aminotransferase
KEGG reaction R01375

Equation:
L-Glutamine + Phenylpyruvate <=> 2-Oxoglutaramate + L-Phenylalanine

Compounds:
  L-Glutamine (C00064, C5H10N2O3)
  L-Phenylalanine (C00079, C9H11NO2)
  Phenylpyruvate (C00166, C9H8O3)
  2-Oxoglutaramate (C00940, C5H7NO4)

Substrate-product pairs:
  L-Glutamine / 2-Oxoglutaramate (RC00006)
  L-Phenylalanine / Phenylpyruvate (RC00006)

Enzymes:
  glutamine---phenylpyruvate transaminase (EC 2.6.1.64)

Cross-references:
  RHEA: 17596
